An enzyme

[Reactions in KEGG]
- Acetyl-CoA + Protein lysine <=> CoA + Protein N6-acetyl-L-lysine (R13675)

The enzyme described above: [protein]-L-lysine N-acetyltransferase
EC 2.3.1.338
Also called: Nepsilon-lysine acetyltransferase; KAT; peptidyl-lysine N-acetyltransferase; protein-N6-acetyl-L-lysine:CoA acetyltranferase; protein-lysine Nepsilon-acetyltransferase

[Orthologs]
- [protein]-L-lysine N-acetyltransferase (patZ, K09181): E. coli patZ
- [ribosomal protein S18]-alanine N-acetyltransferase / [ribosomal protein L31]-L-lysine N-acetyltransferase (rimI, K03789): E. coli rimI
- [protein]-L-lysine N-acetyltransferase (yiaB_C, K03826): E. coli yiaC, yjaB
- [protein]-L-lysine N-acetyltransferase (ABHD14, K13706): human ABHD14A, ABHD14B
- (aminoalkyl)phosphonate N-acetyltransferase / [protein]-L-lysine N-acetyltransferase (phnO, K09994): E. coli phnO
